N-(2-cyclohexyloxy-4-nitrophenyl)methanesulfonamide
Rattus norvegicus, Comparative Toxicogenomics Database, MeSH C080955

N-(2-cyclohexyloxy-4-nitrophenyl)methanesulfonamide results in decreased expression of protein:
- Capn1, Capn2 (PMID 28342779)

N-(2-cyclohexyloxy-4-nitrophenyl)methanesulfonamide results in decreased activity of protein:
- Ptgs1 (PMID 9258749)
- Ptgs2 (PMID 10791687)

Interactions in context:
- N-(2-cyclohexyloxy-4-nitrophenyl)methanesulfonamide inhibits the reaction [AGT protein results in increased abundance of Prostaglandins E] (PMID 19145780)
- N-(2-cyclohexyloxy-4-nitrophenyl)methanesulfonamide inhibits the reaction [Glucose results in increased expression of ATP6AP2 mRNA] (PMID 19861503)
- N-(2-cyclohexyloxy-4-nitrophenyl)methanesulfonamide inhibits the reaction [Glucose results in increased expression of ATP6AP2 protein] (PMID 19861503)
- N-(2-cyclohexyloxy-4-nitrophenyl)methanesulfonamide inhibits the reaction [[Cadmium Chloride results in increased abundance of Cadmium] which results in increased cleavage of CASP3 protein] (PMID 30794693)
- N-(2-cyclohexyloxy-4-nitrophenyl)methanesulfonamide inhibits the reaction [[sodium bisulfite co-treated with sodium sulfite] results in increased cleavage of CASP3 protein] (PMID 21873648)
- N-(2-cyclohexyloxy-4-nitrophenyl)methanesulfonamide inhibits the reaction [Tobacco Smoke Pollution results in increased cleavage of CASP3 protein] (PMID 30794693)
- N-(2-cyclohexyloxy-4-nitrophenyl)methanesulfonamide inhibits the reaction [Sulfur Dioxide results in increased cleavage of GRIN2B protein] (PMID 21873648)
- N-(2-cyclohexyloxy-4-nitrophenyl)methanesulfonamide inhibits the reaction [Pravastatin results in increased expression of HMOX1 protein] (PMID 20368269)
- N-(2-cyclohexyloxy-4-nitrophenyl)methanesulfonamide inhibits the reaction [[IFNG protein co-treated with Lipopolysaccharides] results in increased abundance of Dinoprostone] (PMID 12911628)
- N-(2-cyclohexyloxy-4-nitrophenyl)methanesulfonamide inhibits the reaction [IL1B protein results in increased abundance of Dinoprostone] (PMID 11286988)
- N-(2-cyclohexyloxy-4-nitrophenyl)methanesulfonamide promotes the reaction [Acetic Acid results in increased expression of IL1B protein] (PMID 11376495)
- N-(2-cyclohexyloxy-4-nitrophenyl)methanesulfonamide inhibits the reaction [Resveratrol promotes the reaction [MAPK1 protein binds to PTGS2 protein]] (PMID 17984113)
- N-(2-cyclohexyloxy-4-nitrophenyl)methanesulfonamide inhibits the reaction [Resveratrol promotes the reaction [MAPK3 protein binds to PTGS2 protein]] (PMID 17984113)
- N-(2-cyclohexyloxy-4-nitrophenyl)methanesulfonamide inhibits the reaction [[Cadmium Chloride results in increased abundance of Cadmium] which results in increased cleavage of PARP1 protein] (PMID 30794693)
- N-(2-cyclohexyloxy-4-nitrophenyl)methanesulfonamide inhibits the reaction [Tobacco Smoke Pollution results in increased cleavage of PARP1 protein] (PMID 30794693)
- N-(2-cyclohexyloxy-4-nitrophenyl)methanesulfonamide inhibits the reaction [Docetaxel results in increased expression of POMC mRNA] (PMID 22902858)
- N-(2-cyclohexyloxy-4-nitrophenyl)methanesulfonamide inhibits the reaction [Pravastatin affects the localization of PPARA protein] (PMID 20368269)
- N-(2-cyclohexyloxy-4-nitrophenyl)methanesulfonamide inhibits the reaction [Sulfur Dioxide results in increased expression of PTGER2 protein] (PMID 21873648)
- N-(2-cyclohexyloxy-4-nitrophenyl)methanesulfonamide inhibits the reaction [Sulfur Dioxide results in increased expression of PTGER4 protein] (PMID 21873648)
- [SC 560 results in decreased activity of PTGS1 protein] promotes the reaction [[N-(2-cyclohexyloxy-4-nitrophenyl)methanesulfonamide results in decreased activity of PTGS2 protein] inhibits the reaction [[sodium bisulfite co-treated with sodium sulfite] results in increased abundance of Dinoprostone]] (PMID 21873648)
- Dinoprostone results in decreased susceptibility to [N-(2-cyclohexyloxy-4-nitrophenyl)methanesulfonamide results in decreased activity of PTGS2 protein] (PMID 10594344)
- Ketorolac inhibits the reaction [N-(2-cyclohexyloxy-4-nitrophenyl)methanesulfonamide promotes the reaction [Carrageenan results in increased expression of PTGS2 protein]] (PMID 17258197)
- [N-(2-cyclohexyloxy-4-nitrophenyl)methanesulfonamide binds to and results in decreased activity of PTGS2 protein] which results in decreased susceptibility to Streptozocin (PMID 17112505)
- N-(2-cyclohexyloxy-4-nitrophenyl)methanesulfonamide inhibits the reaction [PTGS2 protein results in increased abundance of Dinoprost] (PMID 20826536)
- N-(2-cyclohexyloxy-4-nitrophenyl)methanesulfonamide inhibits the reaction [[sodium bisulfite co-treated with sodium sulfite] results in increased expression of PTGS2 protein] (PMID 21873648)
- N-(2-cyclohexyloxy-4-nitrophenyl)methanesulfonamide inhibits the reaction [Sulfur Dioxide results in increased expression of PTGS2 protein] (PMID 21873648)
- N-(2-cyclohexyloxy-4-nitrophenyl)methanesulfonamide promotes the reaction [Carrageenan results in increased expression of PTGS2 protein] (PMID 17258197)
- [N-(2-cyclohexyloxy-4-nitrophenyl)methanesulfonamide results in decreased activity of PTGS2 protein] inhibits the reaction [[sodium bisulfite co-treated with sodium sulfite] results in increased abundance of Cyclic AMP] (PMID 21873648)
- [N-(2-cyclohexyloxy-4-nitrophenyl)methanesulfonamide results in decreased activity of PTGS2 protein] inhibits the reaction [[sodium bisulfite co-treated with sodium sulfite] results in increased abundance of Dinoprostone] (PMID 21873648)
- [N-(2-cyclohexyloxy-4-nitrophenyl)methanesulfonamide results in decreased activity of PTGS2 protein] promotes the reaction [Lipopolysaccharides results in increased expression of PTGS2 mRNA] (PMID 11321505, 11321505)
- [N-(2-cyclohexyloxy-4-nitrophenyl)methanesulfonamide results in decreased activity of PTGS2 protein] which results in decreased abundance of Dinoprost (PMID 20826536)
- [N-(2-cyclohexyloxy-4-nitrophenyl)methanesulfonamide results in decreased activity of PTGS2 protein] which results in decreased chemical synthesis of Dinoprostone (PMID 10594344)
- [N-(2-cyclohexyloxy-4-nitrophenyl)methanesulfonamide results in decreased activity of PTGS2 protein] which results in decreased secretion of Dinoprost (PMID 22306367)
- [N-(2-cyclohexyloxy-4-nitrophenyl)methanesulfonamide results in decreased activity of PTGS2 protein] which results in decreased secretion of Dinoprostone (PMID 22306367)
- [N-(2-cyclohexyloxy-4-nitrophenyl)methanesulfonamide results in decreased activity of PTGS2 protein] which results in decreased susceptibility to Lipopolysaccharides (PMID 11321505)
- [N-(2-cyclohexyloxy-4-nitrophenyl)methanesulfonamide results in decreased activity of PTGS2 protein] which results in decreased susceptibility to Norepinephrine (PMID 15834289)
- [N-(2-cyclohexyloxy-4-nitrophenyl)methanesulfonamide results in decreased activity of PTGS2 protein] which results in decreased susceptibility to VX-agent (PMID 22306367)
- N-(2-cyclohexyloxy-4-nitrophenyl)methanesulfonamide inhibits the reaction [GR 73632 promotes the reaction [Capsaicin results in increased secretion of TAC1 protein]] (PMID 18809416)
- N-(2-cyclohexyloxy-4-nitrophenyl)methanesulfonamide inhibits the reaction [Cisplatin results in increased expression of TGFB1 mRNA] (PMID 21256724)
- N-(2-cyclohexyloxy-4-nitrophenyl)methanesulfonamide promotes the reaction [Acetic Acid results in increased expression of TNF protein] (PMID 11376495)
- N-(2-cyclohexyloxy-4-nitrophenyl)methanesulfonamide inhibits the reaction [Resveratrol results in increased phosphorylation of TP53 protein] (PMID 17984113)
- N-(2-cyclohexyloxy-4-nitrophenyl)methanesulfonamide inhibits the reaction [GR 73632 results in increased phosphorylation of TRPV1 protein] (PMID 18809416)

Effects on cell and tissue processes:
- N-(2-cyclohexyloxy-4-nitrophenyl)methanesulfonamide inhibits the reaction [PTGS2 protein results in decreased apoptotic process], in Kidney Glomerulus, Epithelial Cells (PMID 16396944)
- N-(2-cyclohexyloxy-4-nitrophenyl)methanesulfonamide results in decreased cell migration, in Intestine, Small, Duodenum (PMID 28342779)
- N-(2-cyclohexyloxy-4-nitrophenyl)methanesulfonamide inhibits the reaction [Particulate Matter results in increased cell population proliferation], in Muscle, Smooth, Vascular, Cells, Cultured (PMID 17645304)
- N-(2-cyclohexyloxy-4-nitrophenyl)methanesulfonamide inhibits the reaction [Vehicle Emissions results in increased cell population proliferation], in Muscle, Smooth, Vascular, Cells, Cultured (PMID 17645304)
- N-(2-cyclohexyloxy-4-nitrophenyl)methanesulfonamide promotes the reaction [Isoproterenol results in increased lipid catabolic process], in Adipose Tissue, Cells, Cultured (PMID 11060898)
- N-(2-cyclohexyloxy-4-nitrophenyl)methanesulfonamide inhibits the reaction [Serotonin results in increased positive regulation of prostaglandin biosynthetic process], in Aorta, Myocytes, Smooth Muscle (PMID 21262218)
- N-(2-cyclohexyloxy-4-nitrophenyl)methanesulfonamide inhibits the reaction [[Cadmium Chloride results in increased abundance of Cadmium] which results in increased positive regulation of prostaglandin secretion], in Brain, Neuroglia, Cell Line, Tumor (PMID 30794693)
- Mercuric Chloride promotes the reaction [N-(2-cyclohexyloxy-4-nitrophenyl)methanesulfonamide inhibits the reaction [Phenylephrine results in increased positive regulation of vasoconstriction]], in Aorta, Thoracic (PMID 28987480)
- N-(2-cyclohexyloxy-4-nitrophenyl)methanesulfonamide inhibits the reaction [Cadmium Chloride promotes the reaction [Norepinephrine results in increased positive regulation of vasoconstriction]], in Mesenteric Arteries (PMID 32738273)
- N-(2-cyclohexyloxy-4-nitrophenyl)methanesulfonamide inhibits the reaction [Cadmium Chloride promotes the reaction [Phenylephrine results in increased positive regulation of vasoconstriction]], in Aorta (PMID 32738273)
- N-(2-cyclohexyloxy-4-nitrophenyl)methanesulfonamide inhibits the reaction [Mercuric Chloride promotes the reaction [Phenylephrine results in increased positive regulation of vasoconstriction]], in Aorta, Thoracic (PMID 28987480)
- N-(2-cyclohexyloxy-4-nitrophenyl)methanesulfonamide inhibits the reaction [Phenylephrine results in increased positive regulation of vasoconstriction], in Aorta, Thoracic (PMID 28987480)
- N-(2-cyclohexyloxy-4-nitrophenyl)methanesulfonamide inhibits the reaction [Phenylephrine results in increased positive regulation of vasoconstriction], in Aorta (PMID 32738273)
- N-(2-cyclohexyloxy-4-nitrophenyl)methanesulfonamide promotes the reaction [Cadmium Chloride inhibits the reaction [Acetylcholine inhibits the reaction [Phenylephrine results in increased positive regulation of vasoconstriction]]], in Aorta (PMID 32738273)
- Peptides inhibits the reaction [Mercuric Chloride promotes the reaction [N-(2-cyclohexyloxy-4-nitrophenyl)methanesulfonamide inhibits the reaction [Phenylephrine results in increased positive regulation of vasoconstriction]]], in Aorta, Thoracic (PMID 28987480)
- N-(2-cyclohexyloxy-4-nitrophenyl)methanesulfonamide inhibits the reaction [[Paraquat affects prostaglandin metabolic process] which results in increased abundance of Dinoprostone], in Hippocampus, Neurons, Cells, Cultured (PMID 32738378)
- N-(2-cyclohexyloxy-4-nitrophenyl)methanesulfonamide inhibits the reaction [Aluminum Chloride promotes the reaction [Phenylephrine results in increased vasoconstriction]], in Aorta (PMID 28826906)
- N-(2-cyclohexyloxy-4-nitrophenyl)methanesulfonamide inhibits the reaction [Aluminum Chloride promotes the reaction [Phenylephrine results in increased vasoconstriction]], in Mesenteric Arteries (PMID 28826906)
- N-(2-cyclohexyloxy-4-nitrophenyl)methanesulfonamide inhibits the reaction [Mercuric Chloride promotes the reaction [Phenylephrine results in increased vasoconstriction]], in Aorta, Thoracic (PMID 31415774)
- N-(2-cyclohexyloxy-4-nitrophenyl)methanesulfonamide inhibits the reaction [Norepinephrine results in increased vasoconstriction], in Mesenteric Arteries (PMID 17562850)
- N-(2-cyclohexyloxy-4-nitrophenyl)methanesulfonamide inhibits the reaction [Phenylephrine results in increased vasoconstriction], in Aorta (PMID 28826906)
- N-(2-cyclohexyloxy-4-nitrophenyl)methanesulfonamide inhibits the reaction [Phenylephrine results in increased vasoconstriction], in Aorta, Thoracic (PMID 31415774)
- N-(2-cyclohexyloxy-4-nitrophenyl)methanesulfonamide results in decreased vasoconstriction, in Mesenteric Arteries (PMID 17562850)
